Pathway figure: Probiotics and triglyceride manipulation: potential implications for alleviating hypertriglyceridemia
Paper: Probiotics and triglyceride manipulation: potential implications for alleviating hypertriglyceridemia. Mingliang Zhang, et al. J Adv Res. 2026 Mar;81(NA). PMC12957822, F3

Caption: BAs activate FXR and regulate key enzymes, lipoproteins, and their receptors involved in the triglyceride metabolic pathway, thereby reducing triglyceride levels
